MNXR109409: trans-3-chloro-2-propene-1-ol:NAD+ oxidoreductase

Reaction: NADH + H(+) + trans-3-Chloroallyl aldehyde = trans-3-chloroprop-2-en-1-ol + NAD(+)
Mass and charge balanced.
EC numbers: 1.1.1.1 (alcohol dehydrogenase)

The same reaction in each source database:
- KEGG R05233 (trans-3-chloro-2-propene-1-ol:NAD+ oxidoreductase): trans-3-Chloro-2-propene-1-ol + NAD+ <=> trans-3-Chloroallyl aldehyde + NADH + H+
- ModelSEED rxn14054 (trans-3-Chloro-2-propene-1-ol:NAD+ oxidoreductase; R05233): NAD + trans-3-Chloro-2-propene-1-ol = NADH + H+ + 3-Chloroallyl aldehyde
